Category: Surface epithelium of normal colonic mucosa adjacent
Organism: Homo sapiens
Source: UniProt tissue, tissue

Members (2):
1. PHLPP1, PHLPP2